Reaction: NADH + H+ + 9,10-Antraquinone-2-sulfonate <-> NAD+ + 9,10-Anthracenediol-2-sulfonate (SABIO-RK)
MetaNetX Reaction: MNXR130309

Enterococcus faecalis: NADH peroxidase (EC 1.11.1.1), npr (P37062). Source: Quinone reductase reaction catalyzed by Streptococcus faecalis NADH peroxidase (PMID 7756294).
  H+ + 9,10-Antraquinone-2-sulfonate + NADH => NAD+ + 9,10-Anthracenediol-2-sulfonate; rate law Michaelis-Menten; pH 7.5, 25 °C; kcat/Km(9,10-Antraquinone-2-sulfonate) 2700 ± 100 M^-1 s^-1, kcat 2.6 ± 1.2 s^-1, Km(9,10-Antraquinone-2-sulfonate) 0.00097 ± 6e-05 M